Pyruvate metabolism in Gloeocapsopsis dulcis
Subsystem of Moore2023 - Gloeocapsopsis dulcis model  (BioModels MODEL2303050001), a genome-scale metabolic model of Gloeocapsopsis dulcis. It holds 18 reactions.
The model assigns no subsystems; reactions are grouped by the KEGG pathway of their KEGG reaction, so a group may be only a fragment of its pathway.

1. (S)-malate:NAD+ oxidoreductase, EC 1.1.1.299, 1.1.1.37
   NAD + L-Malate <=> NADH + Oxaloacetate + H+  (cytosol)
   Rhea 21435; KEGG R00342; MetaNetX MNXR101439

2. phosphate:oxaloacetate carboxy-lyase (adding phosphate;phosphoenolpyruvate-forming), EC 4.1.1.31
   Phosphate + Oxaloacetate + H+ <=> H2O + CO2 + Phosphoenolpyruvate  (cytosol)
   Rhea 23075; KEGG R00345; MetaNetX MNXR103096

3. ATP:pyruvate 2-O-phosphotransferase, EC 2.7.1.40
   ADP + Phosphoenolpyruvate + H+ => ATP + Pyruvate  (cytosol)
   Rhea 18160; KEGG R00200; MetaNetX MNXR103371

4. (S)-Lactate:NAD+ oxidoreductase, EC 1.1.1.27
   NADH + Pyruvate + H+ => L-Lactate + NAD  (cytosol)
   Rhea 23447; KEGG R00703; MetaNetX MNXR101040

5. pyruvate:thiamin diphosphate acetaldehydetransferase (decarboxylating), EC 2.2.1.6, 1.2.4.1, 4.1.1.1
   Pyruvate + TPP + H+ => CO2 + 2-Hydroxyethyl-ThPP  (cytosol)
   KEGG R00014; MetaNetX MNXR102428

6. 2-(alpha-Hydroxyethyl)thiamine diphosphate:lipoamide, EC 1.2.4.1
   Lipoamide + 2-Hydroxyethyl-ThPP => TPP + S-Acetyldihydrolipoamide  (cytosol)
   KEGG R03270; MetaNetX MNXR108063, MNXR102429

7. acetyl-CoA:enzyme N6-(dihydrolipoyl)lysine S-acetyltransferase, EC 2.3.1.12
   CoA + S-Acetyldihydrolipoamide => Acetyl-CoA + Dihydrolipoamide  (cytosol)
   KEGG R02569; MetaNetX MNXR102430, MNXR107584

8. Acetyl-CoA:carbon-dioxide ligase (ADP-forming), EC 6.4.1.2
   ATP + Acetyl-CoA + H2CO3 => ADP + Phosphate + H+ + Malonyl-CoA  (cytosol)
   Rhea 11311, 11309; KEGG R00742; MetaNetX MNXR95219

9. acetyl-CoA:3-methyl-2-oxobutanoate C-acetyltransferase (thioester-hydrolysing, carboxymethyl-forming), EC 2.3.3.13, 4.1.3.12
   H2O + Acetyl-CoA + 3-Methyl-2-oxobutanoate => CoA + H+ + 2-Isopropylmalate  (cytosol)
   Rhea 21527, 21525; KEGG R01213; MetaNetX MNXR100879, MNXR132738

10. acetaldehyde:NAD+ oxidoreductase (CoA-acetylating), EC 1.2.1.10
   NAD + CoA + Acetaldehyde <=> NADH + Acetyl-CoA + H+  (cytosol)
   Rhea 23291; KEGG R00228; MetaNetX MNXR95210

11. ATP:pyruvate,water phosphotransferase, EC 2.7.9.2
   H2O + ATP + Pyruvate => Phosphate + AMP + Phosphoenolpyruvate + 3 H+  (cytosol)
   Rhea 11367, 11365; KEGG R00199; MetaNetX MNXR103140

12. (S)-Malate:NADP+ oxidoreductase(oxaloacetate-decarboxylating), EC 1.1.1.40
   NADP + L-Malate => NADPH + CO2 + Pyruvate  (cytosol)
   Rhea 18256, 18254; KEGG R00216; MetaNetX MNXR101443

13. Acetyl phosphate phosphohydrolase, EC 3.6.1.7
   H2O + Acetylphosphate => Phosphate + Acetate + H+  (cytosol)
   KEGG R00317; MetaNetX MNXR95427

14. (R)-S-Lactoylglutathione methylglyoxal-lyase (isomerizing), EC 4.4.1.5
   (R)-S-Lactoylglutathione <=> GSH + 2-Oxopropanal  (cytosol)
   Rhea 19072; KEGG R02530; MetaNetX MNXR100355

15. (R)-S-Lactoylglutathione hydrolase, EC 3.1.2.6
   H2O + (R)-S-Lactoylglutathione => GSH + H+ + D-Lactate  (cytosol)
   Rhea 25248, 25246; KEGG R01736; MetaNetX MNXR100353

16. (S)-malate hydro-lyase (fumarate-forming), EC 4.2.1.2
   L-Malate <=> H2O + Fumarate  (cytosol)
   Rhea 12463; KEGG R01082; MetaNetX MNXR99705

17. ATP:acetate phosphotransferase, EC 2.7.2.1, 2.7.2.15
   ADP + Acetylphosphate => ATP + Acetate  (cytosol)
   Rhea 11355; KEGG R00315; MetaNetX MNXR95269

18. Acetaldehyde:NAD+ oxidoreductase, EC 1.2.1.3, 1.2.1.5
   H2O + NAD + Acetaldehyde => NADH + Acetate + 2 H+  (cytosol)
   Rhea 25297, 25295; KEGG R00710; MetaNetX MNXR95749